ZNF711 (Homo sapiens): relations recorded in Comparative Toxicogenomics Database
Gene-to-gene relations here were derived automatically, often by joining two papers through a shared chemical. They need not mean that one gene acts on the other.

ZNF711 has its state changed by AQP7 [PMID 11972053, 32406909]; AQP9 [PMID 11972053, 19341753, 32406909]; AS3MT [PMID 28537708, 32406909]; CTSL [PMID 23968587, 32406909]; GSTO1 [PMID 16930657, 32406909]; PNP [PMID 12928150, 19248796, 32406909]; SLCO1B1 [PMID 16479312, 32406909].
ZNF711 is affected by 17beta-estradiol [PMID 20660070]; 2,3,7,8-tetrachlorodibenzodioxine [PMID 20106945, 21632981]; FR900359 [PMID 37730182]; N(alpha)-methyl-L-tryptophan [PMID 31054353]; Silver [PMID 26014281]; aflatoxin B1 [PMID 27153756]; aflatoxin M1 [PMID 30928695]; aristolochic acid A [PMID 33212167]; arsenite(3-) [PMID 32406909]; benzo[a]pyrene [PMID 20106945, 21632981, 27901495]; bisphenol A [PMID 31601247]; chromium atom [PMID 21437242]; copper(II) sulfate [PMID 19549813]; cyclosporin A [PMID 25562108]; geldanamycin [PMID 26705709]; methotrexate [PMID 24449571]; methylmercury chloride [PMID 28001369]; nickel atom [PMID 24768652, 25583101]; potassium chromate [PMID 22714537]; progesterone [PMID 20660070]; quercetin [PMID 21632981]; sodium arsenite [PMID 34032870]; trichostatin A [PMID 26272509]; urethane [PMID 28818685]; valproic acid [PMID 23179753, 24935251, 25979313, 27188386, 28001369, 29154799].
ZNF711 is in a complex with G3BP1.